Reaction catalysed:
- L-tyrosyl-[protein] + GTP = O-(5'-guanylyl)-L-tyrosyl-[protein] + diphosphate
Rhea reactions: L-tyrosyl-[protein] + GTP = O-(5'-guanylyl)-L-tyrosyl-[protein] + diphosphate (RHEA:54296)

Swiss-Prot proteins (2 in 2 organisms):
- Legionella pneumophila: drrA (Q29ST3)
- Legionella pneumophila subsp. pneumophila (strain Philadelphia 1 / ATCC 33152 / DSM 7513): drrA (Q5ZSQ3)

This is EC 2.7.7.n6, guanine phosphate-protein transferase.
Class: Transferases (EC 2.-.-.-) > Transferring phosphorus-containing groups (EC 2.7.-.-) > Nucleotidyltransferases (EC 2.7.7.-)
Comments:
- The enzyme from Legionella also functions as EC 2.7.7.n1.
